CRYBB1 (crystallin, beta B1)
Signalling relations curated in SPIKE. Organism: Homo sapiens.

- Interacts with: CRYBA2 (Y2H) [PMID 17662718]; CRYBA4 (Y2H) [PMID 17662718]; CRYBB1 (Y2H) [PMID 17662718]; CRYBB1 (Y2H) [PMID 17662718]